RHEA:63684: (7R,8S)-8-amino-7-(carboxyamino)nonanoate + ATP = (4R,5S)-dethiobiotin + ADP + phosphate + H(+)

Participants:
- (7R,8S)-8-amino-7-(carboxyamino)nonanoate [(7R,8S)-8-ammonio-7-(carboxylatoamino)nonanoate]: CHEBI:149470; formula C10H19N2O4, charge -1; SMILES C[C@H]([NH3+])[C@@H](CCCCCC(=O)[O-])NC(=O)[O-]
- ATP [ATP(4−)]: CHEBI:30616; formula C10H12N5O13P3, charge -4; SMILES Nc1ncnc2c1ncn2[C@@H]1O[C@H](COP(=O)([O-])OP(=O)([O-])OP(=O)([O-])[O-])[C@@H](O)[C@H]1O
- (4R,5S)-dethiobiotin [(4R,5S)-dethiobiotin(1−)]: CHEBI:149473; formula C10H17N2O3, charge -1; SMILES C[C@@H]1NC(=O)N[C@@H]1CCCCCC(=O)[O-]
- ADP [ADP(3−)]: CHEBI:456216; formula C10H12N5O10P2, charge -3; SMILES Nc1ncnc2c1ncn2[C@@H]1O[C@H](COP(=O)([O-])OP(=O)([O-])[O-])[C@@H](O)[C@H]1O
- phosphate [hydrogenphosphate]: CHEBI:43474; formula HO4P, charge -2; SMILES O=P([O-])([O-])O
- H(+) [hydron]: CHEBI:15378; formula H, charge 1; SMILES [H+]
Reaction SMILES (left to right): C[C@H]([NH3+])[C@@H](CCCCCC(=O)[O-])NC(=O)[O-].NC1=NC=NC2=C1N=CN2[C@@H]1O[C@H](COP(=O)([O-])OP(=O)([O-])OP(=O)([O-])[O-])[C@@H](O)[C@H]1O>>C[C@@H]1NC(=O)N[C@@H]1CCCCCC(=O)[O-].NC1=NC=NC2=C1N=CN2[C@@H]1O[C@H](COP(=O)([O-])OP(=O)([O-])[O-])[C@@H](O)[C@H]1O.O=P([O-])([O-])O.[H+]
Status: approved, chemically balanced.
Cross-references: EcoCyc RXN1ZN3-10; MetaCyc RXN1ZN3-10
Comment: RHEA:63684 part of RHEA:15805

Enzymes curated in Swiss-Prot (8 proteins, 8 organisms):
- Synechocystis sp. (strain ATCC 27184 / PCC 6803 / Kazusa): bioD, ATP-dependent dethiobiotin synthetase BioD (Q55849; experimental; PMID:32042199)
- Crocosphaera subtropica (strain ATCC 51142 / BH68) (Cyanothece sp. (strain ATCC 51142)): bioD, ATP-dependent dethiobiotin synthetase BioD (B1WZW5; curator inference)
- Cyanothece sp. (strain PCC 7425 / ATCC 29141): bioD, ATP-dependent dethiobiotin synthetase BioD (B8HNL6; curator inference)
- Gloeobacter violaceus (strain ATCC 29082 / PCC 7421): bioD, ATP-dependent dethiobiotin synthetase BioD (Q7NFL5; curator inference)
- Gloeothece citriformis (strain PCC 7424) (Cyanothece sp. (strain PCC 7424)): bioD, ATP-dependent dethiobiotin synthetase BioD (B7KBS1; curator inference)
- Haloferax mediterranei (strain ATCC 33500 / DSM 1411 / JCM 8866 / NBRC 14739 / NCIMB 2177 / R-4) (Halobacterium mediterranei): bioD, ATP-dependent dethiobiotin synthetase BioD (I3R9K1; curator inference)
- Microcystis aeruginosa (strain NIES-843 / IAM M-2473): bioD, ATP-dependent dethiobiotin synthetase BioD (B0JX07; curator inference)
- Rippkaea orientalis (strain PCC 8801 / RF-1) (Cyanothece sp. (strain PCC 8801)): bioD, ATP-dependent dethiobiotin synthetase BioD (B7K5E6; curator inference)

Literature: PMID:32042199
